Automatic matches of the figure's words to Homo sapiens gene names (unchecked): MYC, CCND1, CCND2, CCND3, FBN1, SKI, CAPRIN1, WNT1, WNT2, WNT2B, WNT3, WNT3A, WNT4, WNT6, WNT7A, WNT7B, WNT8A, WNT8B, WNT9A, WNT9B, WNT10A, WNT10B, WNT11, WNT16, WNT5A, WNT5B, ITK, SLC22A3

Caption: Caprin-1 functions in normal and malignant cells. (a) Caprin-1 regulates RNA stability and translation in normal cells, promoting cell cycle progression through the expression of Cyclin D and c-myc. This facilitates the transition from the G1 phase to the S phase, driving cell proliferation. Under stress conditions, cytoplasmic Caprin-1 undergoes LLPS to form SGs, protecting cells from stress and supporting survival. (b) In malignant cells, overexpression of Caprin-1 promotes tumor growth, survival, and metastasis. Cytoplasmic Caprin-1 accumulates in SGs and sequesters pro-apoptotic factors, protecting cancer cells from stress-induced apoptosis and contributing to chemotherapy resistance. Furthermore, Caprin-1 activates the Wnt/β-catenin signaling pathway, promoting EMT, stemness, and metastatic potential. Cancer-specific membrane-expressed Caprin-1 has been reported in various cancers, identifying it as a novel and targetable molecule.Source: Created with BioRender.com.EMT, epithelial–mesenchymal transition; LLPS, liquid–liquid phase separation; SGs, stress granules
Paper: Emerging evidence of targeting non-oncogenic drivers for gastric cancer: Claudin18.2 and beyond. Kazumasa Yamamoto, et al. Ther Adv Med Oncol. 2025;17(NA). PMC12174687, F4
Pathway figure: Caprin-1 functions in normal and malignant cells
